Nectin1
Organism: Mus musculus
Protein name: Nectin-1

Receptors in cell-cell communication lists:
- Cadm3 (Cell adhesion molecule 3): listed by CellChatDB v2, ConnectomeDB2025, NicheNet v1; NECTIN signalling; cell-cell contact; inferred from the human pair; predicted; PMID 23027581, 15741237
- Nectin3 (Nectin-3): listed by CellChatDB v2, ConnectomeDB2025, NicheNet v1; NECTIN signalling; cell-cell contact; KEGG: mmu04514; inferred from the human pair; predicted; PMID 11544254, 12011057
- Nectin4 (Nectin-4): listed by CellChatDB v2, ConnectomeDB2025, NicheNet v1; NECTIN signalling; cell-cell contact; inferred from the human pair; predicted; PMID 23027581, 11544254, 12011057
- Cd96 (T-cell surface protein tactile): listed by CellChatDB v2, ConnectomeDB2025; NECTIN signalling; cell-cell contact; PMID 23027581, 17971293, 30759143
- Nectin1 (Nectin-1): listed by ConnectomeDB2025, NicheNet v1; inferred from the human pair; PMID 12011057
- Fgfr1 (Fibroblast growth factor receptor 1): listed by ConnectomeDB2025; PMID 22955284
- Prnp (Major prion protein): listed by NicheNet v1; predicted